KEGG pathway: Glyoxylate and dicarboxylate metabolism

82 reactions in ModelSEED biochemistry, ordered through shared intermediates.

1. rxn00006 | hydrogen-peroxide:hydrogen-peroxide oxidoreductase | 2 H2O2 => 2 H2O + O2 | EC 1.11.1.21, 1.11.1.6; dG'0 -45.4 +/- 0.0 kcal/mol (Group contribution)
2. rxn00245 | (R,R)-tartrate hydro-lyase (oxaloacetate-forming) | Tartrate => H2O + Oxaloacetate | EC 4.2.1.32; dG'0 -9.2 +/- 0.5 kcal/mol (eQuilibrator)
3. rxn00248 | (S)-malate:NAD+ oxidoreductase | NAD + L-Malate <=> NADH + Oxaloacetate + H+ | EC 1.1.1.299, 1.1.1.37; dG'0 5.6 +/- 1.1 kcal/mol (openTECR)
4. rxn00256 | acetyl-CoA:oxaloacetate C-acetyltransferase (thioester-hydrolysing) | CoA + H+ + Citrate <=> H2O + Acetyl-CoA + Oxaloacetate | EC 2.3.3.1, 2.3.3.16, 2.3.3.3, 4.1.3.7; dG'0 8.6 +/- 0.5 kcal/mol (openTECR)
5. rxn00178 | Acetyl-CoA:acetyl-CoA C-acetyltransferase | 2 Acetyl-CoA <=> CoA + Acetoacetyl-CoA | EC 2.3.1.9; dG'0 5.7 +/- 0.6 kcal/mol (openTECR)
6. rxn01453 | (R)-3-Hydroxybutanoyl-CoA:NADP+ oxidoreductase | NADP + (R)-3-Hydroxybutanoyl-CoA <=> NADPH + H+ + Acetoacetyl-CoA | EC 1.1.1.36; dG'0 5.2 +/- 2.0 kcal/mol (dGPredictor)
7. rxn00328 | 4-hydroxy-2-oxoglutarate glyoxylate-lyase (pyruvate-forming) | 4-Hydroxy-2-oxoglutarate <=> Pyruvate + Glyoxalate | EC 4.1.3.16, 4.1.3.42; dG'0 2.8 +/- 0.4 kcal/mol (openTECR)
8. rxn00010 | glyoxylate carboxy-lyase (dimerizing; tartronate-semialdehyde-forming) | 2 Glyoxalate + H+ <=> CO2 + Tartronate semialdehyde | EC 4.1.1.47; dG'0 -9.6 +/- 1.3 kcal/mol (Group contribution)
9. rxn01015 | hydroxypyruvate aldose-ketose-isomerase | Hydroxypyruvate <=> Tartronate semialdehyde | EC 5.3.1.22; dG'0 0.0 +/- 0.0 kcal/mol (eQuilibrator)
10. rxn01280 | (R)-Glycerate:NAD+ oxidoreductase | NAD + Glycerate <=> NADH + H+ + Tartronate semialdehyde | EC 1.1.1.60; dG'0 7.2 +/- 1.2 kcal/mol (openTECR)
11. rxn01281 | (R)-Glycerate:NADP+ oxidoreductase | NADP + Glycerate <=> NADPH + H+ + Tartronate semialdehyde | EC 1.1.1.60; dG'0 6.4 +/- 1.5 kcal/mol (dGPredictor)
12. rxn00330 | acetyl-CoA:glyoxylate C-acetyltransferase (thioester-hydrolysing, carboxymethyl-forming) | CoA + H+ + L-Malate <=> H2O + Acetyl-CoA + Glyoxalate | EC 2.3.3.9, 4.1.3.2; dG'0 8.1 +/- 0.5 kcal/mol (eQuilibrator)
13. rxn00324 | glycolate:NADP+ oxidoreductase | NADPH + Glyoxalate + H+ => NADP + Glycolate | EC 1.1.1.26, 1.1.1.79; dG'0 -8.9 +/- 1.5 kcal/mol (dGPredictor)
14. rxn00333 | Glycolate:oxygen 2-oxidoreductase | O2 + Glycolate => H2O2 + Glyoxalate | EC 1.1.3.15; dG'0 -24.0 +/- 0.7 kcal/mol (Group contribution)
15. rxn00325 | Glyoxylate:oxygen oxidoreductase | H2O + O2 + Glyoxalate => H2O2 + H+ + Oxalate | EC 1.2.3.5; dG'0 -38.7 +/- 1.1 kcal/mol (Group contribution)
16. rxn00204 | oxalate:oxygen oxidoreductase | O2 + 2 H+ + Oxalate => 2 CO2 + H2O2 | EC 1.2.3.4; dG'0 -40.5 +/- 1.0 kcal/mol (Group contribution)
17. rxn00332 | 2-oxoglutarate:glyoxylate succinaldehydetransferase (decarboxylating) | CO2 + 2-Hydroxy-3-oxoadipate <=> 2-Oxoglutarate + Glyoxalate + H+ | EC 2.2.1.5; dG'0 10.6 +/- 1.2 kcal/mol (Group contribution)
18. rxn00275 | Glycine:2-oxoglutarate aminotransferase | 2-Oxoglutarate + Glycine <=> L-Glutamate + Glyoxalate | EC 2.6.1.4, 2.6.1.44; dG'0 1.9 +/- 0.4 kcal/mol (eQuilibrator)
19. rxn00187 | L-Glutamate:ammonia ligase (ADP-forming) | ATP + NH3 + L-Glutamate <=> ADP + Phosphate + L-Glutamine + H+ | EC 6.3.1.2; dG'0 -4.1 +/- 0.6 kcal/mol (openTECR)
20. rxn00334 | 3-oxalomalate glyoxylate-lyase (oxaloacetate-forming) | 3-Oxalomalate <=> Oxaloacetate + Glyoxalate | EC 4.1.3.13; dG'0 2.3 +/- 0.8 kcal/mol (eQuilibrator)
21. rxn00326 | Glyoxylate:NADP+ oxidoreductase (CoA-oxalylating) | NADP + CoA + Glyoxalate <=> NADPH + H+ + Oxalyl-CoA | EC 1.2.1.17; dG'0 -2.3 +/- 0.2 kcal/mol (openTECR)
22. rxn01395 | oxalyl-CoA carboxy-lyase (formyl-CoA-forming) | H+ + Oxalyl-CoA <=> CO2 + Formyl-CoA | EC 4.1.1.8
23. rxn00372 | Formyl-CoA hydrolase | H2O + Formyl-CoA => CoA + Formate + H+ | EC 3.1.2.10
24. rxn00336 | isocitrate glyoxylate-lyase (succinate-forming) | Isocitrate <=> Succinate + Glyoxalate | EC 4.1.3.1; dG'0 2.9 +/- 1.0 kcal/mol (openTECR)
25. rxn00424 | L-Serine:glyoxylate aminotransferase | Glyoxalate + L-Serine <=> Glycine + Hydroxypyruvate | EC 2.6.1.45; dG'0 -0.8 +/- 0.4 kcal/mol (eQuilibrator)
26. rxn01014 | hydroxypyruvate carboxy-lyase (glycolaldehyde-forming) | H+ + Hydroxypyruvate => CO2 + Glycolaldehyde | EC 4.1.1.40; dG'0 -4.1 +/- 0.8 kcal/mol (Group contribution)
27. rxn00979 | glycolaldehyde:NAD+ oxidoreductase | H2O + NAD + Glycolaldehyde => NADH + 2 H+ + Glycolate | EC 1.2.1.21; dG'0 -13.7 +/- 0.7 kcal/mol (eQuilibrator)
28. rxn05851 | glycolate:acceptor 2-oxidoreductase | Glycolate + A <=> Glyoxalate + AH2 | EC 1.1.99.14
29. rxn00512 | Glycolate:NAD+ oxidoreductase | NADH + Glyoxalate + H+ => NAD + Glycolate | EC 1.1.1.26, 1.1.1.29, 1.1.99.14; dG'0 -8.9 +/- 0.6 kcal/mol (openTECR)
30. rxn00370 | ATP:formate phosphotransferase | ATP + Formate <=> ADP + Formyl phosphate | EC 2.7.2.6
31. rxn00371 | Formate:NAD+ oxidoreductase | NAD + Formate <=> NADH + CO2 | EC 1.17.1.9, 1.2.1.2
32. rxn00374 | Formamide amidohydrolase | H2O + Formamide <=> NH3 + Formate | EC 3.5.1.49; dG'0 -17.8 +/- 1.2 kcal/mol (Group contribution)
33. rxn00375 | N-Formyl-L-glutamate amidohydrolase | H2O + N-Formyl-L-glutamate => L-Glutamate + Formate | EC 3.5.1.68
34. rxn12822 | L-glutamate:ferredoxin oxidoreductase (transaminating) | 2 L-Glutamate + 2 Oxidizedferredoxin <=> 2-Oxoglutarate + L-Glutamine + 2 H+ + 2 Reducedferredoxin | EC 1.4.7.1
35. rxn00376 | N-Formyl-L-aspartate amidohydrolase | H2O + N-Formyl-L-aspartate <=> L-Aspartate + Formate | EC 3.5.1.15, 3.5.1.8
36. rxn00455 | N-Formyl-L-methionine amidohydrolase | H2O + N-Formyl-L-methionine => Formate + L-Methionine | EC 3.5.1.31
37. rxn00602 | (R)-Methylmalonyl-CoA CoA-carbonylmutase | L-methylmalonyl-CoA <=> Succinyl-CoA | EC 5.4.99.2; dG'0 -1.8 +/- 0.1 kcal/mol (openTECR)
38. rxn01136 | Succinyl-CoA:oxalate CoA-transferase | Succinyl-CoA + Oxalate <=> Succinate + Oxalyl-CoA | EC 2.8.3.2
39. rxn01135 | Oxalate:CoA ligase (AMP-forming) | ATP + CoA + Oxalate <=> PPi + AMP + Oxalyl-CoA | EC 6.2.1.8
40. rxn00691 | 10-Formyltetrahydrofolate amidohydrolase | H2O + 10-Formyltetrahydrofolate => Formate + H+ + Tetrahydrofolate | EC 3.5.1.10; dG'0 -6.0 +/- 0.5 kcal/mol (eQuilibrator)
41. rxn00908 | glycine synthase | NAD + Glycine + Tetrahydrofolate <=> NADH + CO2 + NH3 + 5-10-Methylenetetrahydrofolate | EC 1.4.4.2, 1.8.1.4, 2.1.2.10
42. rxn00692 | 5,10-Methylenetetrahydrofolate:glycine hydroxymethyltransferase | H2O + Glycine + 5-10-Methylenetetrahydrofolate <=> L-Serine + Tetrahydrofolate | EC 2.1.2.1; dG'0 1.5 +/- 0.2 kcal/mol (openTECR)
43. rxn00876 | butanoyl-CoA:glyoxylate C-butanoyltransferase (thioester-hydrolysing, 1-carboxypropyl-forming) | CoA + H+ + 3-Ethylmalate <=> H2O + Glyoxalate + Butyryl-CoA | EC 2.3.3.7; dG'0 9.5 +/- 0.6 kcal/mol (eQuilibrator)
44. rxn00682 | L-erythro-3-Methylmalyl-CoA glyoxylate-lyase (propanoyl-CoA-forming) | Glyoxalate + Propionyl-CoA <=> L-erythro-3-Methylmalyl-CoA | EC 4.1.3.24
45. rxn03440 | R05076 | L-erythro-3-Methylmalyl-CoA <=> H2O + Mesaconyl-CoA | EC 4.2.1.148; dG'0 -0.2 +/- 0.5 kcal/mol (eQuilibrator)
46. rxn00934 | (S)-Malate:CoA ligase (ADP-forming) | ATP + CoA + L-Malate <=> ADP + Phosphate + Malyl-CoA | EC 6.2.1.9; dG'0 -1.3 +/- 2.0 kcal/mol (dGPredictor)
47. rxn00331 | (3S)-3-carboxy-3-hydroxypropanoyl-CoA glyoxylate-lyase (acetyl-CoA-forming) | Malyl-CoA <=> Acetyl-CoA + Glyoxalate | EC 4.1.3.24; dG'0 3.5 +/- 0.0 kcal/mol (openTECR)
48. rxn02178 | 3-Propylmalate glyoxylate-lyase (CoA-pentanoylating) | CoA + H+ + 3-Propylmalate <=> H2O + Glyoxalate + Pentanoyl-CoA | EC 2.3.3.12; dG'0 9.5 +/- 0.6 kcal/mol (eQuilibrator)
49. rxn15045 | isocitrate glyoxylate-lyase (succinate-forming) | D-threo-Isocitric acid <=> Succinate + Glyoxalate | EC 4.1.3.1; dG'0 2.9 +/- 1.0 kcal/mol (openTECR)
50. rxn15046 | isocitrate glyoxylate-lyase (succinate-forming) | D-erythro-Isocitric acid <=> Succinate + Glyoxalate | EC 4.1.3.1; dG'0 2.9 +/- 1.0 kcal/mol (openTECR)
51. rxn00974 | citrate hydro-lyase (cis-aconitate-forming) | Citrate <=> H2O + cis-Aconitate | EC 4.2.1.3, 4.2.1.4; dG'0 1.8 +/- 0.1 kcal/mol (openTECR)
52. rxn01388 | isocitrate hydro-lyase (cis-aconitate-forming) | Isocitrate <=> H2O + cis-Aconitate | EC 4.2.1.3; dG'0 0.4 +/- 0.1 kcal/mol (openTECR)
53. rxn15280 | isocitrate hydro-lyase (cis-aconitate-forming) | D-threo-Isocitric acid <=> H2O + cis-Aconitate | EC 4.2.1.3; dG'0 0.4 +/- 0.1 kcal/mol (openTECR)
54. rxn15281 | isocitrate hydro-lyase (cis-aconitate-forming) | D-erythro-Isocitric acid <=> H2O + cis-Aconitate | EC 4.2.1.3; dG'0 0.4 +/- 0.1 kcal/mol (openTECR)
55. rxn01305 | 1,2-Ethanediol:NAD+ oxidoreductase | NAD + 1,2-Ethanediol <=> NADH + H+ + Glycolaldehyde | EC 1.1.1.77; dG'0 7.7 +/- 0.5 kcal/mol (eQuilibrator)
56. rxn01355 | Propanoyl-CoA:carbon-dioxide ligase (ADP-forming) | ATP + Propionyl-CoA + H2CO3 <=> ADP + Phosphate + H+ + D-methylmalonyl-CoA | EC 6.4.1.3; dG'0 1.0 +/- 2.8 kcal/mol (openTECR)
57. rxn01996 | Methylmalonyl-CoA epimerase | L-methylmalonyl-CoA <=> D-methylmalonyl-CoA | EC 5.1.99.1; dG'0 -0.0 +/- 0.0 kcal/mol (openTECR)
58. rxn01437 | N-Formyl-L-kynurenine amidohydrolase | H2O + N-Formylkynurenine => Formate + H+ + L-Kynurenine | EC 3.5.1.9
59. rxn01817 | N,N-Dimethylformamide amidohydrolase | H2O + DMF => Formate + (CH3)2NH | EC 3.5.1.56
60. rxn01848 | (R,R)-Tartrate epimerase | Tartrate <=> meso-Tartrate | EC 5.1.2.5; dG'0 -2.5 +/- 0.5 kcal/mol (eQuilibrator)
61. rxn01846 | meso-tartrate:NAD+ oxidoreductase | NAD + meso-Tartrate <=> NADH + H+ + Dihydroxyfumarate | EC 1.3.1.7; dG'0 5.3 +/- 0.8 kcal/mol (openTECR)
62. rxn01012 | R01390 | H+ + Dihydroxyfumarate => CO2 + Hydroxypyruvate
63. rxn01011 | D-Glycerate:NAD+ 2-oxidoreductase | NAD + Glycerate <=> NADH + H+ + Hydroxypyruvate | EC 1.1.1.26, 1.1.1.29, 1.1.1.81; dG'0 7.2 +/- 1.2 kcal/mol (openTECR)
64. rxn01013 | D-Glycerate:NADP+ 2-oxidoreductase | NADP + Glycerate <=> NADPH + H+ + Hydroxypyruvate | EC 1.1.1.79, 1.1.1.81; dG'0 6.4 +/- 1.5 kcal/mol (dGPredictor)
65. rxn01849 | trans-2,3-Epoxysuccinate hydrolase | H2O + trans-2,3-Epoxysuccinate <=> meso-Tartrate | EC 3.3.2.4
66. rxn01847 | meso-tartaric acid:NAD+ oxidoreductase | NAD + meso-Tartrate <=> NADH + H+ + Oxaloglycolate | EC 1.1.1.93; dG'0 8.1 +/- 0.0 kcal/mol (openTECR)
67. rxn01283 | D-Glycerate:NAD+ oxidoreductase (carboxylating) | NADH + 2 H+ + Oxaloglycolate => NAD + CO2 + Glycerate | EC 1.1.1.92
68. rxn01102 | ATP:(R)-glycerate 3-phosphotransferase | ATP + Glycerate <=> ADP + H+ + 3-Phosphoglycerate | EC 2.7.1.31; dG'0 -2.8 +/- 0.2 kcal/mol (eQuilibrator)
69. rxn02168 | (3R)-3-Hydroxybutanoyl-CoA hydro-lyase | (R)-3-Hydroxybutanoyl-CoA <=> H2O + Crotonyl-CoA | EC 4.2.1.55; dG'0 1.0 +/- 0.0 kcal/mol (openTECR)
70. rxn16150 | ethylmalonyl-CoA:NADP+ oxidoreductase (decarboxylating) | NADP + Ethylmalonyl-CoA <=> NADPH + CO2 + Crotonyl-CoA | EC 1.3.1.85
71. rxn02251 | D-Ribulose 1,5-bisphosphate oxygenase | O2 + D-Ribulose 1,5-bisphosphate => 2 H+ + 3-Phosphoglycerate + 2-Phosphoglycolate | EC 4.1.1.-, 4.1.1.39
72. rxn00980 | 2-Phosphoglycolate phosphohydrolase | H2O + 2-Phosphoglycolate => Phosphate + Glycolate | EC 3.1.3.18; dG'0 -7.2 +/- 0.6 kcal/mol (eQuilibrator)
73. rxn04143 | R06180 | NAD + Tartrate <=> NADH + H+ + Oxaloglycolate | EC 1.1.1.93; dG'0 8.1 +/- 0.0 kcal/mol (openTECR)
74. rxn01284 | D-Glycerate:NADP+ oxidoreductase (carboxylating) | NADPH + 2 H+ + Oxaloglycolate => NADP + CO2 + Glycerate | EC 1.1.1.92
75. rxn06631 | N-Formyl-L-methionylaminoacyl-tRNA amidohydrolase | H2O + N-Formyl-L-methionylaminoacyl-tRNA <=> Formate + L-Methionylaminoacyl-tRNA | EC 3.5.1.27
76. rxn11978 | Formate:ferricytochrome-b1 oxidoreductase | Formate + 2 Ferricytochrome b1 <=> CO2 + H+ + 2 Ferrocytochrome b1 | EC 1.2.2.1
77. rxn16825 | (2S)-ethylmalonyl-CoA epimerase | Ethylmalonyl-CoA <=> (2R)-Ethylmalonyl-CoA | EC 5.1.99.1; dG'0 0.0 +/- 0.0 kcal/mol (eQuilibrator)
78. rxn16151 | (2R)-ethylmalonyl-CoA CoA-carbonylmutase | (2R)-Ethylmalonyl-CoA <=> (2S)-Methylsuccinyl-CoA | EC 5.4.99.63; dG'0 -0.0 +/- 0.0 kcal/mol (eQuilibrator)
79. rxn16152 | methylsuccinyl-CoA:acceptor 2,3-oxidoreductase | A + (2S)-Methylsuccinyl-CoA <=> Mesaconyl-CoA + AH2
80. rxn00373 | Oxalate carboxy-lyase | H+ + Oxalate => CO2 + Formate | EC 4.1.1.2
81. rxn02242 | Dihydroxyfumarate carboxy-lyase | H+ + Dihydroxyfumarate => CO2 + Tartronate semialdehyde | EC 4.1.1.54
82. rxn02243 | R03128 | Dihydroxyfumarate <=> Oxaloglycolate